caryophyllene
Uraba lugens, Comparative Toxicogenomics Database, MeSH C024714

Effects on cell and tissue processes:
- caryophyllene results in increased detection of host, in Sensilla, Olfactory Receptor Neurons (PMID 25937382)
- caryophyllene results in increased olfactory behavior, in Sensilla, Olfactory Receptor Neurons (PMID 25937382)
- [caryophyllene results in increased sensory perception of chemical stimulus] which results in increased positive regulation of neuronal action potential, in Sensilla, Olfactory Receptor Neurons (PMID 25937382)
- caryophyllene results in increased sensory perception of chemical stimulus, in Sensilla, Olfactory Receptor Neurons (PMID 25937382)
